Candidate Homo sapiens genes, from OCR of the figure and alias matching: CCR9, CCL25, CCL11, SLC27A2, FABP6, NR1H3, BAX

Caption: Hindgut microbiota and metabolites media colon inflammatory process. Gut microbes, especially Bacteroides sp. and bacteria-derived metabolites were identified using short-chain fatty acids (propionate, butyrate, and valerate) and p-cresol, carnitine. Altered colon metabolic dysfunction was involved in the renin-angiotensin system pathway, IL-17 signaling pathway, and peroxisome proliferators-activated receptor signaling pathway. GPR43 = G protein–coupled receptor 43; GPR109A = G protein–coupled receptor 109A; CCR9 = C-C motif chemokine receptor 9; CCL25 = C-C motif chemokine ligand 25; CCL11 = C-C motif chemokine ligand 11; SLC27A2 = solute carrier family 27 member 2; NR1H3 = nuclear receptor subfamily 1 group H member 3; FABP6 = fatty acid binding protein 6; gp130 = interleukin-6 receptor subunit beta; STAT3 = signal transducer and activator of transcription 3; Bax = B-cell lymphoma associated X; Bcl-2 = B-cell lymphoma-2.
Paper: Gut microbiota-derived metabolites contribute negatively to hindgut barrier function development at the early weaning goat model. Ke Zhang, et al. Anim Nutr. 2022 Sep;10:111-123. PMC9136126, F6
Pathway figure: Gut microbiota-derived metabolites contribute negatively to hindgut barrier function development at the early weaning goat model
